MNXR205441: reaction in the MetaNetX namespace

Reaction: (13Z,16Z)-docosadienoyl-CoA (MNXM1104537) + (S)-carnitine (MNXM1105736) = 13Z,16Z-Docosadienoylcarnitine (MNXM1560472) + CoA (MNXM727276)
Mass and charge balanced.
Compounds:
- (13Z,16Z)-docosadienoyl-CoA (MNXM1104537; chebi:234412), C43H70N7O17P3S, charge -4, SMILES CCCCC/C=C\C/C=C\CCCCCCCCCCCC(=O)SCCNC(=O)CCNC(=O)[C@H](O)C(C)(C)COP(=O)([O-])OP(=O)([O-])OC[C@H]1O[C@@H](N2C=NC3=C2N=CN=C3N)[C@H](O)[C@@H]1OP(=O)([O-])[O-]
- (S)-carnitine (MNXM1105736; chebi:11060), C7H15NO3, charge 0, SMILES C[N+](C)(C)C[C@@H](O)CC(=O)[O-]
- 13Z,16Z-Docosadienoylcarnitine (MNXM1560472; vmhM:M00022), C29H53NO4, charge 0, SMILES CCCCCC=CCC=CCCCCCCCCCCCC(=O)OC(CC(=O)[O-])C[N+](C)(C)C
- CoA (MNXM727276; chebi:57287), C21H32N7O16P3S, charge -4, SMILES CC(C)(COP(=O)([O-])OP(=O)([O-])OC[C@H]1O[C@@H](N2C=NC3=C2N=CN=C3N)[C@H](O)[C@@H]1OP(=O)([O-])[O-])[C@@H](O)C(=O)NCCC(=O)NCCS

The same reaction in each source database:
- VMH HMR_2771: L-Carnitine + 13Z,16Z-Docosadienoyl Coenzyme A => h + Coenzyme A + 13Z,16Z-Docosadienoylcarnitine
- VMH HMR_2773: L-Carnitine + 13Z,16Z-Docosadienoyl Coenzyme A => h + Coenzyme A + 13Z,16Z-Docosadienoylcarnitine
- VMH HMR_2903: L-Carnitine + 13Z,16Z-Docosadienoyl Coenzyme A => h + Coenzyme A + 13Z,16Z-Docosadienoylcarnitine
